Caption: ADAM17 is a membrane-bound metalloprotease, which cleaves more than 80 substrates [,]. Major substrates of ADAM17 are IL-6R, TNFα, and ligands of the EGF-R. Cleavage of the IL-6R is a prerequisite of the pro-inflammatory IL-6 trans-signaling pathway via the sIL-6R. Cleavage of TNFα and the formation of soluble TNFα (sTNFα) leads to the stimulation of the pro-inflammatory TNFα receptor 1 (TNF-RI). Cleavage of ligands of the EGF-R is needed for the systemic activity of the ligands and therefore for the full stimulation of the EGF-R [].
Paper: ADAM17 Activity and IL-6 Trans-Signaling in Inflammation and Cancer. Neele Schumacher, et al. Cancers (Basel). 2019 Nov;11(11):1736. PMC6895846, F2
Pathway figure: ADAM17 is a membrane-bound metalloprotease, which cleaves more than 80 substrates [,]
